Pathway: tricarboxylic acid cycle
Organism: Escherichia coli O81 (strain ED1a)

Class: Carbohydrate metabolism

Sub-pathway: oxaloacetate from (S)-malate (quinone route)
Step 1 of 1: Probable malate:quinone oxidoreductase, gene mqo (ECED1_2676), UniProt B7MXP1, EC 1.1.5.4
  (S)-malate + a quinone = a quinol + oxaloacetate [RHEA:46012]
  Cofactors: FAD
  Evidence for the pathway: by sequence model
